Fatty acid biosynthesis in Burkholderia ambifaria (strain ATCC BAA-244 / DSM 16087 / CCUG 44356 / LMG 19182 / AMMD) (Burkholderia cepacia (strain AMMD))

Class: Lipid metabolism

Member: Enoyl-[acyl-carrier-protein] reductase [NADH], gene fabV (Bamb_4797), UniProt Q0B677, EC 1.3.1.9
  a 2,3-saturated acyl-[ACP] + NAD(+) = a (2E)-enoyl-[ACP] + NADH + H(+) [RHEA:10240]
  Evidence for the pathway: by sequence model
